# probable iron-sulfur protein (PA4131)

Organism: Pseudomonas aeruginosa PAO1
Location: Cytoplasmic Membrane
Specific function: iron-sulfur cluster binding